Cenpw: innate immunity interactions
Curated in InnateDB. Organism: Mus musculus.

- Complex of 45 interactors (physical association; Oasl1 dna, Irf7 dna, Fgl2 dna, Ccl5 dna, Edil3 dna, Hist1h2bb dna, Il10 dna, Rsad2 dna, Ccrn4l dna, Mx1 dna, Cd72 dna, Ifih1 dna, Cmpk2 dna, Zfp583 dna, Cbr2 dna, Oas3 dna, Mx2 dna, Gpr85 dna, Ifi27l2a dna, Bank1 dna, Olfr1230 dna, Oasl2 dna, Il27 dna, Stard6 dna, Ddx60 dna, Ddhd1 dna, Nusap1 dna, Nt5c3 dna, Rtp4 dna, Mrto4 dna, Cenpw dna, Htr2a dna, Siglec1 dna, Fbxo39 dna, Rad51 dna, Usp18 dna, Cdkn2c dna, Rdh14 dna, Plk1 dna, Ddx58 dna, Gm5129 dna, Dhx58 dna). chromatin immunoprecipitation assay, macrophage, bone marrow, PMID 22982991